Reaction: flavanone,[reduced NADPH---hemoprotein reductase]:oxygen oxidoreductase (3'-hydroxylating)
KEGG reaction R07369

Equation
Flavanone + [Reduced NADPH---hemoprotein reductase] + Oxygen <=> 3'-Hydroxyflavanone + [Oxidized NADPH---hemoprotein reductase] + H2O

Compounds
* H2O (C00001, H2O)
* Oxygen (C00007, O2)
* Flavanone (C00766, C15H12O2)
* [Reduced NADPH---hemoprotein reductase] (C03024)
* [Oxidized NADPH---hemoprotein reductase] (C03161)
* 3'-Hydroxyflavanone (C15204, C15H12O3)

Enzymes
* flavanoid 3',5'-hydroxylase (EC 1.14.14.81)

Comment
* the first step of two-step reaction (see R10069, R07369+R07370)

Cross-references
* RHEA: 10595
